Pathway figure: Anti-inflammatory effect of HT on NF-kB signaling pathway
Paper: Hydroxytyrosol: A Promising Therapeutic Agent for Mitigating Inflammation and Apoptosis. Wafa Ali Batarfi, et al. Pharmaceutics. 2024 Dec;16(12). PMC11728517, F3
Automatic matches of the figure's words to Homo sapiens gene names (unchecked): TNF, IKBKB, CHUK, IKBKG, IKBKE, TBK1, HT, CD40, ARHGEF7, ASCC1, H3P40, RELA, SYT1, GORASP1, WNK1, NFKB1

Caption: Anti-inflammatory effect of HT on NF-kB signaling pathway. Created with BioRender.com. https://app.biorender.com (accessed on 28 August 2024)
